Organism: Brucella melitensis biotype 1 (strain ATCC 23456 / CCUG 17765 / NCTC 10094 / 16M)

Sub-pathway: L-histidine from 5-phospho-alpha-D-ribose 1-diphosphate
Step 1 of 9: ATP phosphoribosyltransferase, gene hisG (BMEII1054), UniProt Q8YB47, EC 2.4.2.17
  1-(5-phospho-beta-D-ribosyl)-ATP + diphosphate = 5-phospho-alpha-D-ribose 1-diphosphate + ATP [RHEA:18473]
  Location: Cytoplasm
Step 1 of 9: ATP phosphoribosyltransferase regulatory subunit, gene hisZ (BMEII1055), UniProt P64377
  Location: Cytoplasm
  Function: Required for the first step of histidine biosynthesis. May allow the feedback regulation of ATP phosphoribosyltransferase activity by histidine (By similarity).
Step 2 of 9: Phosphoribosyl-ATP pyrophosphatase, gene hisE (BMEI2040), UniProt P64351, EC 3.6.1.31
  1-(5-phospho-beta-D-ribosyl)-ATP + H2O = 1-(5-phospho-beta-D-ribosyl)-5'-AMP + diphosphate + H(+) [RHEA:22828]
  Location: Cytoplasm
Step 3 of 9: Phosphoribosyl-AMP cyclohydrolase, gene hisI (BMEI0909), UniProt Q8YH95, EC 3.5.4.19
  1-(5-phospho-beta-D-ribosyl)-5'-AMP + H2O = 1-(5-phospho-beta-D-ribosyl)-5-[(5-phospho-beta-D-ribosylamino)methylideneamino]imidazole-4-carboxamide [RHEA:20049]
  Cofactors: Mg(2+), Zn(2+)
  Location: Cytoplasm
  Function: Catalyzes the hydrolysis of the adenine ring of phosphoribosyl-AMP.
  Evidence for the pathway: by sequence model
Step 4 of 9: 1-(5-phosphoribosyl)-5-[(5-phosphoribosylamino)methylideneamino] imidazole-4-carboxamide isomerase, gene hisA (BMEI2042), UniProt Q8YE36, EC 5.3.1.16
  1-(5-phospho-beta-D-ribosyl)-5-[(5-phospho-beta-D-ribosylamino)methylideneamino]imidazole-4-carboxamide = 5-[(5-phospho-1-deoxy-D-ribulos-1-ylimino)methylamino]-1-(5-phospho-beta-D-ribosyl)imidazole-4-carboxamide [RHEA:15469]
  Location: Cytoplasm
Step 5 of 9: Imidazole glycerol phosphate synthase subunit HisF, gene hisF (BMEI2041), UniProt Q8YE37, EC 4.3.2.10
  5-[(5-phospho-1-deoxy-D-ribulos-1-ylimino)methylamino]-1-(5-phospho-beta-D-ribosyl)imidazole-4-carboxamide + L-glutamine = D-erythro-1-(imidazol-4-yl)glycerol 3-phosphate + 5-amino-1-(5-phospho-beta-D-ribosyl)imidazole-4-carboxamide + L-glutamate + H(+) [RHEA:24793]
  Location: Cytoplasm
Step 5 of 9: Imidazole glycerol phosphate synthase subunit HisH, gene hisH (BMEI2043), UniProt Q8YE35, EC 4.3.2.10, 3.5.1.2
  5-[(5-phospho-1-deoxy-D-ribulos-1-ylimino)methylamino]-1-(5-phospho-beta-D-ribosyl)imidazole-4-carboxamide + L-glutamine = D-erythro-1-(imidazol-4-yl)glycerol 3-phosphate + 5-amino-1-(5-phospho-beta-D-ribosyl)imidazole-4-carboxamide + L-glutamate + H(+) [RHEA:24793]
  L-glutamine + H2O = L-glutamate + NH4(+) [RHEA:15889]
  Location: Cytoplasm
  Function: IGPS catalyzes the conversion of PRFAR and glutamine to IGP, AICAR and glutamate. The HisH subunit catalyzes the hydrolysis of glutamine to glutamate and ammonia as part of the synthesis of IGP and AICAR. The resulting ammonia molecule is channeled to the active site of HisF.
  Evidence for the pathway: by sequence model
Step 6 of 9: Imidazoleglycerol-phosphate dehydratase, gene hisB (BMEI2045), UniProt P64366, EC 4.2.1.19
  D-erythro-1-(imidazol-4-yl)glycerol 3-phosphate = 3-(imidazol-4-yl)-2-oxopropyl phosphate + H2O [RHEA:11040]
  Location: Cytoplasm
  Evidence for the pathway: by sequence model
Step 7 of 9: Histidinol-phosphate aminotransferase, gene hisC (BMEI0080), UniProt Q8YJK3, EC 2.6.1.9
  L-histidinol phosphate + 2-oxoglutarate = 3-(imidazol-4-yl)-2-oxopropyl phosphate + L-glutamate [RHEA:23744]
  Cofactors: pyridoxal 5'-phosphate
  Evidence for the pathway: by sequence model
Step 9 of 9: Histidinol dehydrogenase, gene hisD (BMEI1668), UniProt Q8YF59, EC 1.1.1.23
  L-histidinol + 2 NAD(+) + H2O = L-histidine + 2 NADH + 3 H(+) [RHEA:20641]
  Cofactors: Zn(2+)
  Evidence for the pathway: by sequence model

Pathway: L-histidine biosynthesis (amino-acid biosynthesis) in Brucella melitensis biotype 1 (strain ATCC 23456 / CCUG 17765 / NCTC 10094 / 16M).
